Kinetic measurements of one enzymatic reaction
Bacillus subtilis: ribonuclease M5 (EC 3.1.26.8), rnmV (P37547). Source: The catalytic element of a ribosomal RNA-processing complex (PMID 6432798).
  forward direction; rate law Michaelis-Menten; pH 7.4, 37 °C; Km(5S-rRNA precursor) 1.5e-07 M, kcat 0.006667 s^-1, concentration(5S-rRNA precursor) 2.5e-08 to 5e-07 M, Vmax 1.667e-10 M s^-1, concentration(unknown compound) 2.5e-08 M
Bacillus subtilis: ribonuclease M5 (EC 3.1.26.8), rnmV (P37547), rplR (P46899), rnmV (P37547). Source: The catalytic element of a ribosomal RNA-processing complex (PMID 6432798).
  forward direction; rate law Michaelis-Menten; pH 7.4, 37 °C; concentration(unknown compound) 6.25e-10 M, kcat 0.05667 s^-1, concentration(unknown compound) 2.5e-09 M, Km(5S-rRNA precursor) 3e-08 M, Vmax 3.5e-11 M s^-1, concentration(5S-rRNA precursor) 4.8e-09 to 2.4e-08 M
  forward direction; rate law Competitive product inhibition; pH 7.4, 37 °C; concentration(unknown compound) 6.25e-10 M, Ki(5S-rRNA) 1e-08 M, Km(5S-rRNA precursor) 3e-08 M, kcat 0.05667 s^-1, Vmax 3.5e-11 M s^-1, concentration(unknown compound) 2.5e-09 M, concentration(5S-rRNA) 0 to 2e-08 M, concentration(5S-rRNA precursor) 4.8e-09 to 2.4e-08 M

Reaction: H2O + 5S-rRNA precursor <-> 5'-Phosphooligonucleotide + 5S-rRNA (SABIO-RK)